# NEUROG3 (neurogenin 3)

Organism: Homo sapiens
Source: TRRUST v2
Content: regulatory links found by sentence-based text mining and checked by hand

Activated targets (1):
- VSX2 (visual system homeobox 2): PMID 19028584

Targets, direction not stated (1):
- NEUROD1 (neuronal differentiation 1): PMID 16855267
